MNXR161064: Phospholipid: diacylglycerol acyltransferase (22:6(4Z,7Z,10Z,13Z,16Z,19Z)/20:5(5Z,8Z,11Z,14Z,17Z)/20:4(5Z,8Z,11Z,14Z))

Reaction: 1,2-Diacyl-sn-glycerol(22:6(4Z,7Z,10Z,13Z,16Z,19Z)/20:5(5Z,8Z,11Z,14Z,17Z)) + Phosphatidylethanolamine(18:1(9Z)/20:4(5Z,8Z,11Z,14Z)) = Triacylglycerol (22:6(4Z,7Z,10Z,13Z,16Z,19Z)/20:5(5Z,8Z,11Z,14Z,17Z)/20:4(5Z,8Z,11Z,14Z)) + 1-Oleoylglycerophosphoethanolamine (Delta 9)
Not balanced or not checked.

The same reaction in each source database:
- BiGG PLDAGAT_DHA_EPA_ARA_PE_14_c (Phospholipid: diacylglycerol acyltransferase (22:6(4Z,7Z,10Z,13Z,16Z,19Z)/20:5(5Z,8Z,11Z,14Z,17Z)/20:4(5Z,8Z,11Z,14Z))): 1-Acyl-sn-glycero-3-phosphoethanolamine (n-C18:1) + Triacylglycerol (22:6(4Z,7Z,10Z,13Z,16Z,19Z)/20:5(5Z,8Z,11Z,14Z,17Z)/20:4(5Z,8Z,11Z,14Z)) = 1,2-Diacyl-sn-glycerol(22:6(4Z,7Z,10Z,13Z,16Z,19Z)/20:5(5Z,8Z,11Z,14Z,17Z)) + Phosphatidylethanolamine(18:1(9Z)/20:4(5Z,8Z,11Z,14Z))
